RALTA_A0216 regulon
Ralstonia pickettii 12J, RegPrecise 3

Regulator family: GntR/MocR
Regulator locus tag: Rpic_4704
Regulog: RALTA_A0216 - Ralstonia
Regulator type: Transcription factor
Size: 1 genes in 1 operons
Method: comparative genomics reconstruction; positions are relative to the first gene's start codon

Regulated operons:
- PF11142. Site: AACTGTTCGT-(8)-CTGAACAGTT-(6)-AACTGTTCGT-(0)-AAGTGTTCAT at -146 (score 17.6). Genes: PF11142 (Rpic_4703): Protein of unknown function DUF2917.
